Reaction: D-Galactosyl-N-acetyl-D-galactosaminyl-(N-acetylneuraminyl)-D-galactosyl-D-glucosylceramide + N-Acetylneuraminate <-> N-Acetylneuraminyl-D-galactosyl-N-acetyl-D-galactosaminyl-(N- acetylneuraminyl)-D-galactosyl-D-glucosylceramide + H2O (SABIO-RK)

Homo sapiens: exo-alpha-sialidase (EC 3.2.1.18).
  H2O + N-Acetylneuraminyl-D-galactosyl-N-acetyl-D-galactosaminyl-(N- acetylneuraminyl)-D-galactosyl-D-glucosylceramide => N-Acetylneuraminate + D-Galactosyl-N-acetyl-D-galactosaminyl-(N-acetylneuraminyl)-D-galactosyl-D-glucosylceramide; recombinant; pH 3.8, 37 °C; Vmax 1.567e-07 mol s^-1 g^-1, concentration(N-Acetylneuraminyl-D-galactosyl-N-acetyl-D-galactosaminyl-(N- acetylneuraminyl)-D-galactosyl-D-glucosylceramide) 2.5e-05 to 0.0006 M, Km(N-Acetylneuraminyl-D-galactosyl-N-acetyl-D-galactosaminyl-(N- acetylneuraminyl)-D-galactosyl-D-glucosylceramide) 9.8e-05 M, concentration(unknown compound) 0.25 mg/ml
  N-Acetylneuraminyl-D-galactosyl-N-acetyl-D-galactosaminyl-(N- acetylneuraminyl)-D-galactosyl-D-glucosylceramide + H2O => D-Galactosyl-N-acetyl-D-galactosaminyl-(N-acetylneuraminyl)-D-galactosyl-D-glucosylceramide + N-Acetylneuraminate; recombinant; pH 3.8, 37 °C; concentration(N-Acetylneuraminyl-D-galactosyl-N-acetyl-D-galactosaminyl-(N- acetylneuraminyl)-D-galactosyl-D-glucosylceramide) 2.5e-05 to 0.0006 M, Vmax 1.027e-06 mol s^-1 g^-1, concentration(Triton X-100) 0.001, concentration(unknown compound) 0.25 mg/ml, Km(N-Acetylneuraminyl-D-galactosyl-N-acetyl-D-galactosaminyl-(N- acetylneuraminyl)-D-galactosyl-D-glucosylceramide) 9.5e-05 M
Homo sapiens: exo-alpha-sialidase (EC 3.2.1.18). Source: Human placental sialidase: further purification and characterization (PMID 3360767).
  H2O + N-Acetylneuraminyl-D-galactosyl-N-acetyl-D-galactosaminyl-(N- acetylneuraminyl)-D-galactosyl-D-glucosylceramide => N-Acetylneuraminate + D-Galactosyl-N-acetyl-D-galactosaminyl-(N-acetylneuraminyl)-D-galactosyl-D-glucosylceramide; tissue placenta; pH 4.5, 37 °C; concentration(N-Acetylneuraminyl-D-galactosyl-N-acetyl-D-galactosaminyl-(N- acetylneuraminyl)-D-galactosyl-D-glucosylceramide) 0.0007 to 0.002 M, Km(N-Acetylneuraminyl-D-galactosyl-N-acetyl-D-galactosaminyl-(N- acetylneuraminyl)-D-galactosyl-D-glucosylceramide) 0.00025 M
Homo sapiens: exo-alpha-sialidase (EC 3.2.1.18). Source: Human placental sialidase: partial purification and characterization (PMID 3654592).
  N-Acetylneuraminyl-D-galactosyl-N-acetyl-D-galactosaminyl-(N- acetylneuraminyl)-D-galactosyl-D-glucosylceramide + H2O => D-Galactosyl-N-acetyl-D-galactosaminyl-(N-acetylneuraminyl)-D-galactosyl-D-glucosylceramide + N-Acetylneuraminate; tissue placenta; rate law Michaelis-Menten; pH 4.5, 37 °C; concentration(N-Acetylneuraminyl-D-galactosyl-N-acetyl-D-galactosaminyl-(N- acetylneuraminyl)-D-galactosyl-D-glucosylceramide) 0.0007 to 0.002 M, Km(N-Acetylneuraminyl-D-galactosyl-N-acetyl-D-galactosaminyl-(N- acetylneuraminyl)-D-galactosyl-D-glucosylceramide) 0.00025 M
Homo sapiens: exo-alpha-sialidase (EC 3.2.1.18). Source: Human brain sialidase (PMID 4994328).
  N-Acetylneuraminyl-D-galactosyl-N-acetyl-D-galactosaminyl-(N- acetylneuraminyl)-D-galactosyl-D-glucosylceramide + H2O => N-Acetylneuraminate + D-Galactosyl-N-acetyl-D-galactosaminyl-(N-acetylneuraminyl)-D-galactosyl-D-glucosylceramide; tissue cerebral cortex; pH 4.4, 37 °C; Vmax 1.056e-11 mol/s, Km(N-Acetylneuraminyl-D-galactosyl-N-acetyl-D-galactosaminyl-(N- acetylneuraminyl)-D-galactosyl-D-glucosylceramide) 2.8e-05 M
Homo sapiens: exo-alpha-sialidase (EC 3.2.1.18), NEU3 (Q9UQ49). Source: Site-directed mutagenesis of human membrane-associated ganglioside sialidase: identification of amino-acid residues contributing to substrate specificity (PMID 11298736).
  H2O + N-Acetylneuraminyl-D-galactosyl-N-acetyl-D-galactosaminyl-(N- acetylneuraminyl)-D-galactosyl-D-glucosylceramide => D-Galactosyl-N-acetyl-D-galactosaminyl-(N-acetylneuraminyl)-D-galactosyl-D-glucosylceramide + N-Acetylneuraminate; recombinant; pH 4.6, 37 °C; Vmax 6.361e-07 M s^-1, Km(N-Acetylneuraminyl-D-galactosyl-N-acetyl-D-galactosaminyl-(N- acetylneuraminyl)-D-galactosyl-D-glucosylceramide) 4.7e-05 M
  H2O + N-Acetylneuraminyl-D-galactosyl-N-acetyl-D-galactosaminyl-(N- acetylneuraminyl)-D-galactosyl-D-glucosylceramide => D-Galactosyl-N-acetyl-D-galactosaminyl-(N-acetylneuraminyl)-D-galactosyl-D-glucosylceramide + N-Acetylneuraminate
  N-Acetylneuraminyl-D-galactosyl-N-acetyl-D-galactosaminyl-(N- acetylneuraminyl)-D-galactosyl-D-glucosylceramide + H2O => N-Acetylneuraminate + D-Galactosyl-N-acetyl-D-galactosaminyl-(N-acetylneuraminyl)-D-galactosyl-D-glucosylceramide
  N-Acetylneuraminyl-D-galactosyl-N-acetyl-D-galactosaminyl-(N- acetylneuraminyl)-D-galactosyl-D-glucosylceramide + H2O => D-Galactosyl-N-acetyl-D-galactosaminyl-(N-acetylneuraminyl)-D-galactosyl-D-glucosylceramide + N-Acetylneuraminate
  H2O + N-Acetylneuraminyl-D-galactosyl-N-acetyl-D-galactosaminyl-(N- acetylneuraminyl)-D-galactosyl-D-glucosylceramide => D-Galactosyl-N-acetyl-D-galactosaminyl-(N-acetylneuraminyl)-D-galactosyl-D-glucosylceramide + N-Acetylneuraminate; inhibited by 2-Deoxy-2,3-dehydro-N-acetylneuraminic acid; recombinant; pH 4.6, 37 °C; Ki(2-Deoxy-2,3-dehydro-N-acetylneuraminic acid) 0.000101 M, Vmax 6.361e-07 M s^-1, Km(N-Acetylneuraminyl-D-galactosyl-N-acetyl-D-galactosaminyl-(N- acetylneuraminyl)-D-galactosyl-D-glucosylceramide) 4.7e-05 M, concentration(2-Deoxy-2,3-dehydro-N-acetylneuraminic acid) 0 to 0.0003 M
  N-Acetylneuraminyl-D-galactosyl-N-acetyl-D-galactosaminyl-(N- acetylneuraminyl)-D-galactosyl-D-glucosylceramide + H2O => D-Galactosyl-N-acetyl-D-galactosaminyl-(N-acetylneuraminyl)-D-galactosyl-D-glucosylceramide + N-Acetylneuraminate; inhibited by 2-Deoxy-2,3-dehydro-N-acetylneuraminic acid
  N-Acetylneuraminyl-D-galactosyl-N-acetyl-D-galactosaminyl-(N- acetylneuraminyl)-D-galactosyl-D-glucosylceramide + H2O => N-Acetylneuraminate + D-Galactosyl-N-acetyl-D-galactosaminyl-(N-acetylneuraminyl)-D-galactosyl-D-glucosylceramide; inhibited by 2-Deoxy-2,3-dehydro-N-acetylneuraminic acid
Homo sapiens: exo-alpha-sialidase (EC 3.2.1.18), NEU2 (Q9Y3R4). Source: Properties of recombinant human cytosolic sialidase HsNEU2. The enzyme hydrolyzes monomerically dispersed GM1 ganglioside molecules (PMID 14613940).
  H2O + N-Acetylneuraminyl-D-galactosyl-N-acetyl-D-galactosaminyl-(N- acetylneuraminyl)-D-galactosyl-D-glucosylceramide => N-Acetylneuraminate + D-Galactosyl-N-acetyl-D-galactosaminyl-(N-acetylneuraminyl)-D-galactosyl-D-glucosylceramide; rate law Michaelis-Menten; recombinant; pH 5.6, 37 °C; concentration(unknown compound) 0.0002 mg/ml, Km(N-Acetylneuraminyl-D-galactosyl-N-acetyl-D-galactosaminyl-(N- acetylneuraminyl)-D-galactosyl-D-glucosylceramide) 0.00091 M, Vmax 0.004167 mol s^-1 g^-1
  H2O + N-Acetylneuraminyl-D-galactosyl-N-acetyl-D-galactosaminyl-(N- acetylneuraminyl)-D-galactosyl-D-glucosylceramide => N-Acetylneuraminate + D-Galactosyl-N-acetyl-D-galactosaminyl-(N-acetylneuraminyl)-D-galactosyl-D-glucosylceramide; rate law Michaelis-Menten; recombinant; pH 7, 37 °C; Km(N-Acetylneuraminyl-D-galactosyl-N-acetyl-D-galactosaminyl-(N- acetylneuraminyl)-D-galactosyl-D-glucosylceramide) 0.00091 M, concentration(unknown compound) 0.0015 mg/ml, Vmax 0.0001735 mol s^-1 g^-1
  H2O + N-Acetylneuraminyl-D-galactosyl-N-acetyl-D-galactosaminyl-(N- acetylneuraminyl)-D-galactosyl-D-glucosylceramide => D-Galactosyl-N-acetyl-D-galactosaminyl-(N-acetylneuraminyl)-D-galactosyl-D-glucosylceramide + N-Acetylneuraminate; rate law Michaelis-Menten; recombinant; pH 5.6, 37 °C; Vmax 0.005367 mol s^-1 g^-1, concentration(unknown compound) 0.0002 mg/ml, Km(N-Acetylneuraminyl-D-galactosyl-N-acetyl-D-galactosaminyl-(N- acetylneuraminyl)-D-galactosyl-D-glucosylceramide) 0.00014 M
  N-Acetylneuraminyl-D-galactosyl-N-acetyl-D-galactosaminyl-(N- acetylneuraminyl)-D-galactosyl-D-glucosylceramide + H2O => D-Galactosyl-N-acetyl-D-galactosaminyl-(N-acetylneuraminyl)-D-galactosyl-D-glucosylceramide + N-Acetylneuraminate; rate law Michaelis-Menten; recombinant; pH 7, 37 °C; Vmax 0.000375 mol s^-1 g^-1, Km(N-Acetylneuraminyl-D-galactosyl-N-acetyl-D-galactosaminyl-(N- acetylneuraminyl)-D-galactosyl-D-glucosylceramide) 0.00014 M, concentration(unknown compound) 0.0015 mg/ml
Rattus norvegicus: exo-alpha-sialidase (EC 3.2.1.18).
  N-Acetylneuraminyl-D-galactosyl-N-acetyl-D-galactosaminyl-(N- acetylneuraminyl)-D-galactosyl-D-glucosylceramide + H2O => N-Acetylneuraminate + D-Galactosyl-N-acetyl-D-galactosaminyl-(N-acetylneuraminyl)-D-galactosyl-D-glucosylceramide; pH 5, 37 °C; Vmax 2.222e-07 mol s^-1 g^-1, concentration(N-Acetylneuraminyl-D-galactosyl-N-acetyl-D-galactosaminyl-(N- acetylneuraminyl)-D-galactosyl-D-glucosylceramide) 0 to 0.00035 M, Km(N-Acetylneuraminyl-D-galactosyl-N-acetyl-D-galactosaminyl-(N- acetylneuraminyl)-D-galactosyl-D-glucosylceramide) 0.000113 M